Trichohyalin (gene TCHH, UniProt Q07283, HMDBP08074, locus 1q21.3)

Organism: Homo sapiens
General function: Involved in calcium ion binding
Specific function: Intermediate filament-associated protein that associates in regular arrays with keratin intermediate filaments (KIF) of the inner root sheath cells of the hair follicle and the granular layer of the epidermis. It later becomes cross-linked to KIF by isodipeptide bonds. It may serve as scaffold protein, together with involucrin, in the organization of the cell envelope or even anchor the cell envelope to the KIF network. It may be involved in its own calcium-dependent postsynthetic processing during terminal differentiation
Domains: S_100 (PF01023)

Associated metabolites
Calcium; Involucrin

Gene Ontology
Function: cation binding; calcium ion binding; ion binding; metal ion binding; binding

References
PMID 16710414, PMID 17081983, PMID 7685034, PMID 7686953